NBPF26 (Homo sapiens): relations recorded in Comparative Toxicogenomics Database

NBPF26 is affected by acrolein [PMID 32699268]; alpha-pinene [PMID 32699268]; aristolochic acid A [PMID 33212167]; cadmium atom [PMID 35301059]; gallic acid [PMID 34408198]; iron dichloride [PMID 35984750]; ozone [PMID 32699268]; volatile organic compound [PMID 32699268].